Proposed metabolic pathway of naringin in liver and kidney microsomes of rats and humans
Pharmacokinetics and Metabolism of Naringin and Active Metabolite Naringenin in Rats, Dogs, Humans, and the Differences Between Species. Yang Bai, et al. Front Pharmacol. 2020;11:364. PMC7118210, F2
